Caption: In diabetes, obesity and non-alcoholic fatty liver disease (NAFLD) decreased synthesis of anti-inflammatory adiponectin and increased production of pro-inflammatory cytokines lead to increased production of ceramides. Obesity also causes activation of TLR4 signaling pathway which leads to activation of sphingomyelinase (SMase). SMase hydrolyzes sphingomyelin (SM) to ceramide. In NAFLD, insulin is not able to inhibit hormone-sensitive lipase (HSL) activity in adipose tissue leading to increased production of free fatty acids (FFAs), specially palmitic acid, that are shunted for ceramides synthesis. Ceramides, in turn, enhance the activity of protein phosphatase 2A (PP2A) which causes dephosphorylation and inactivation of AKT leading to insulin resistance. Increased ceramides may be a substrate for increased SM and glycosphingolipids (GSL) synthesis that have been shown to increase the risk of cardiovascular diseases. Synthesis of sphinogsine 1-phosphate (S1P), which is cardioprotective, is decreased in cardiovascular diseases.
Paper: Sphingolipids and Lipoproteins in Health and Metabolic Disorders. Jahangir Iqbal, et al. Trends Endocrinol Metab. ;28(7):506-518. PMC5474131, F4
Pathway figure: Sphingolipids and Lipoproteins in Health and Metabolic Disorders
